# SdaR regulon

Organism: Enterobacter sp. 638
Source: RegPrecise 3
Regulator type: Transcription factor
Regulation mode: activator
Size: 10 genes in 4 operons
Method: comparative genomics reconstruction; positions are relative to the first gene's start codon

Regulated operons:
Operon garP-garL-garR-garK
  Site: GGTTGTGCATATGCTCAAAT at -208 (score 5.4)
  garP (Ent638_3569): D-galactarate permease, MFS family
  garL (Ent638_3568): 2-dehydro-3-deoxyglucarate aldolase (EC 4.1.2.20)
  garR (Ent638_3567): 2-hydroxy-3-oxopropionate reductase (EC 1.1.1.60)
  garK (Ent638_3566): Glycerate kinase (EC 2.7.1.31)
Operon garD
  Site: ATTTGAGCATATGCACAACC at -224 (score 5.4)
  garD (Ent638_3570): D-galactarate dehydratase (EC 4.2.1.42)
Operon gudP-gudX-gudD-garK
  Site: CGTTGTGCTTATGCCTCAAA at -240 (score 4.9)
  gudP (Ent638_3242): D-glucarate permease, MFS family
  gudX (Ent638_3241): Glucarate dehydratase related protein (EC 4.2.1.-)
  gudD (Ent638_3240): Glucarate dehydratase (EC 4.2.1.40)
  garK (Ent638_3239): Glycerate kinase (EC 2.7.1.31)
Operon sdaR
  Site: CTTTGTGCATTCGCACAATG at -71 (score 5.3)
  sdaR (Ent638_0702): Glycerate-responsive transcriptional regulator for hexarate utilization, SdaR family

Biological process: Glucarate utilization; Galactarate utilization
Effector: Glycerate
Regulator family: SdaR
Regulator locus tag: Ent638_0702
Regulog: SdaR - Enterobacteriales
